Organism: Ailuropoda melanoleuca (Giant panda)

Member: UbiA prenyltransferase domain-containing protein 1, gene UBIAD1, UniProt D2HKB0, EC 2.5.1.-, 2.5.1.39
  menadiol + (2E,6E,10E)-geranylgeranyl diphosphate => menaquinol-4 + diphosphate [RHEA:74083]
  all-trans-decaprenyl diphosphate + 4-hydroxybenzoate => 4-hydroxy-3-(all-trans-decaprenyl)benzoate + diphosphate [RHEA:44564]
  Location: Endoplasmic reticulum membrane; Multi-pass membrane protein. Golgi apparatus membrane; Multi-pass membrane protein. Mitochondrion membrane; Multi-pass membrane protein
  Function: Prenyltransferase that mediates the formation of menaquinone-4 (MK-4) and coenzyme Q10. MK-4 is a vitamin K2 isoform required for endothelial cell development. Mediates the conversion of phylloquinone (PK) into MK-4, probably by cleaving the side chain of phylloquinone (PK) to release 2-methyl-1,4-naphthoquinone (menadione; K3) and then prenylating it with geranylgeranyl pyrophosphate (GGPP) to form MK-4. Also plays a role in cardiovascular development independently of MK-4 biosynthesis, by acting as a coenzyme Q10 biosynthetic enzyme: coenzyme Q10, also named ubiquinone, plays an important antioxidant role in the cardiovascular system. Mediates biosynthesis of coenzyme Q10 in the Golgi membrane, leading to protect cardiovascular tissues from NOS3/eNOS-dependent oxidative stress.
  Evidence for the pathway: by similarity

Pathway: ubiquinone biosynthesis (cofactor biosynthesis) in Ailuropoda melanoleuca (Giant panda).
